Ortholog: U3 small nucleolar RNA-associated protein 18
KEGG ortholog K14553
Symbol: UTP18

[Pathways]
* Ribosome biogenesis in eukaryotes (map03008)

[Functional classification]
* KEGG Orthology (KO) > Brite Hierarchies > Protein families: genetic information processing > Ribosome biogenesis
* Ribosome biogenesis > Eukaryotic type > 90S particles > U3 small nucleolar RNA-associated proteins

[Genes in model organisms]
* Homo sapiens (human): UTP18
* Mus musculus (house mouse): Utp18
* Drosophila melanogaster (fruit fly): wcd
* Caenorhabditis elegans (nematode): B0280.9
* Saccharomyces cerevisiae (budding yeast): UTP18
* Arabidopsis thaliana (thale cress): AT5G14050
* Rattus norvegicus (rat): Utp18
* Danio rerio (zebrafish): utp18
* Schizosaccharomyces pombe (fission yeast): utp18
* Oryza sativa japonica (Japanese rice): 4343836

[References]
* Bernstein KA et al. The small-subunit processome is a ribosome assembly intermediate. Eukaryot Cell 3:1619-26 (2004) doi:10.1128/EC.3.6.1619-1626.2004
